Reaction: ATP + Hydrogencarbonate + 3-Methylcrotonyl-CoA <-> ADP + Phosphate + trans-3-Methylglutaconyl-CoA (SABIO-RK)

Pisum sativum: methylcrotonoyl-CoA carboxylase (EC 6.4.1.4). Source: Purification and Characterization of 3-Methylcrotonyl-Coenzyme A Carboxylase from Higher Plant Mitochondria (PMID 12231881).
  Hydrogencarbonate + 3-Methylcrotonyl-CoA + ATP => Phosphate + trans-3-Methylglutaconyl-CoA + ADP; tissue leaf; cofactor Biotin, Mg2+; rate law Michaelis-Menten with substrate inhibition; pH 8, 30 °C; Km(3-Methylcrotonyl-CoA) 0.0001 M, concentration(unknown compound) 0.01 mg/ml, concentration(Mg2+) 0.0025 M, concentration(Hydrogencarbonate) 0.0002 to 0.002 M, concentration(3-Methylcrotonyl-CoA) 2e-05 to 0.0002 M, concentration(ATP) 5e-05 to 0.0002 M, Km(Hydrogencarbonate) 0.0009 M, Km(ATP) 0.0001 M
  ATP + 3-Methylcrotonyl-CoA + Hydrogencarbonate => ADP + trans-3-Methylglutaconyl-CoA + Phosphate; tissue leaf; inhibited by Phenylglyoxal; cofactor Biotin, Mg2+
Pisum sativum: methylcrotonoyl-CoA carboxylase (EC 6.4.1.4). Source: Characterization of biotin and 3-methylcrotonyl-coenzyme a carboxylase in higher plant mitochondria (PMID 16668906).
  Hydrogencarbonate + ATP + 3-Methylcrotonyl-CoA => Phosphate + ADP + trans-3-Methylglutaconyl-CoA; tissue leaf; pH 8, 30 °C; concentration(unknown compound) 0.05 to 0.25 mg/ml, concentration(ATP) 0.005 M, concentration(3-Methylcrotonyl-CoA) 0.0003 M, Km(ATP) 0.00016 M, Km(Hydrogencarbonate) 0.0022 M, concentration(Hydrogencarbonate) 0.01 M, Km(3-Methylcrotonyl-CoA) 5e-05 M
Solanum tuberosum: methylcrotonoyl-CoA carboxylase (EC 6.4.1.4). Source: Purification and Characterization of 3-Methylcrotonyl-Coenzyme A Carboxylase from Higher Plant Mitochondria (PMID 12231881).
  ATP + 3-Methylcrotonyl-CoA + Hydrogencarbonate => ADP + Phosphate + trans-3-Methylglutaconyl-CoA; tissue tuber; cofactor Mg2+, Biotin; rate law Michaelis-Menten with substrate inhibition; pH 8, 30 °C; concentration(3-Methylcrotonyl-CoA) 2e-05 to 0.0002 M, Km(ATP) 7e-05 M, concentration(unknown compound) 0.005 to 0.25 mg/ml, concentration(Hydrogencarbonate) 0.0002 to 0.002 M, Km(Hydrogencarbonate) 0.00034 M, concentration(Mg2+) 0.0025 M, concentration(ATP) 5e-05 to 0.0002 M, Km(3-Methylcrotonyl-CoA) 0.0001 M
Zea mays: methylcrotonoyl-CoA carboxylase (EC 6.4.1.4), B6SKB7. Source: Purification and characterization of 3-methylcrotonyl-coenzyme-A carboxylase from leaves of Zea mays (PMID 8161223).
  ATP + 3-Methylcrotonyl-CoA + Hydrogencarbonate => Phosphate + trans-3-Methylglutaconyl-CoA + ADP; tissue leaf; activated by Mg2+; rate law Michaelis-Menten; pH 8, 37 °C; Vmax/Km(3-Methylcrotonyl-CoA) 0.955 l g^-1 s^-1, concentration(Mg2+) 0.002 M, concentration(ATP) 0.001 M, Km(3-Methylcrotonyl-CoA) 1.1e-05 ± 3e-06 M, Vmax 1.05e-05 mol s^-1 g^-1, concentration(3-Methylcrotonyl-CoA) 0 to 0.0002 M, concentration(Hydrogencarbonate) 0.005 M
  Hydrogencarbonate + 3-Methylcrotonyl-CoA + ATP => trans-3-Methylglutaconyl-CoA + ADP + Phosphate; tissue leaf; activated by Mg2+; rate law Michaelis-Menten; pH 8, 37 °C; Km(ATP) 2e-05 ± 1e-06 M, Vmax 1.092e-05 mol s^-1 g^-1, concentration(ATP) 0 to 0.001 M, concentration(3-Methylcrotonyl-CoA) 0.0002 M, concentration(Mg2+) 0.002 M, concentration(Hydrogencarbonate) 0.005 M
  Hydrogencarbonate + 3-Methylcrotonyl-CoA + ATP => trans-3-Methylglutaconyl-CoA + Phosphate + ADP; tissue leaf; activated by Mg2+; rate law Michaelis-Menten; pH 8, 37 °C; Vmax 7.183e-06 mol s^-1 g^-1, concentration(3-Methylcrotonyl-CoA) 0.0002 M, concentration(ATP) 0.001 M, concentration(Hydrogencarbonate) 0 to 0.005 M, Km(Hydrogencarbonate) 0.00081 ± 8e-06 M, concentration(Mg2+) 0.002 M
  Hydrogencarbonate + 3-Methylcrotonyl-CoA + ATP => trans-3-Methylglutaconyl-CoA + Phosphate + ADP; tissue leaf; activated by Mg2+; rate law Hill Cooperativity; pH 8, 37 °C; concentration(Hydrogencarbonate) 0.005 M, S_half(Mg2+) 0.00264 M, concentration(ATP) 0.001 M, Hill coefficient(Mg2+) 1.27, concentration(3-Methylcrotonyl-CoA) 0.0002 M
  3-Methylcrotonyl-CoA + ATP + Hydrogencarbonate => trans-3-Methylglutaconyl-CoA + Phosphate + ADP; tissue leaf; activated by Mg2+; rate law Hill Cooperativity; pH 8, 37 °C; concentration(3-Methylcrotonyl-CoA) 0.0002 M, S_half(Mg2+) 0.00223 M, concentration(ATP) 0.001 M, Hill coefficient(Mg2+) 0.95, concentration(Hydrogencarbonate) 0.005 M
  ATP + Hydrogencarbonate + 3-Methylcrotonyl-CoA => trans-3-Methylglutaconyl-CoA + ADP + Phosphate; tissue leaf; activated by Mg2+; rate law Hill Cooperativity; pH 8, 37 °C; S_half(Mg2+) 0.00166 M, concentration(3-Methylcrotonyl-CoA) 0.0002 M, concentration(Hydrogencarbonate) 0.005 M, Hill coefficient(Mg2+) 0.76, concentration(ATP) 0.001 M
  Hydrogencarbonate + 3-Methylcrotonyl-CoA + ATP => trans-3-Methylglutaconyl-CoA + Phosphate + ADP; tissue leaf; activated by Mg2+; inhibited by Acetoacetyl-CoA; rate law Noncompetitive inhibition; pH 8, 37 °C; concentration(ATP) 0.001 M, concentration(Mg2+) 0.002 M, concentration(3-Methylcrotonyl-CoA) 0 to 0.0002 M, Ki(Acetoacetyl-CoA) 1.12e-05 ± 4.9e-06 M, concentration(Hydrogencarbonate) 0.005 M, concentration(Acetoacetyl-CoA) 0 to 6e-06 M
  ATP + 3-Methylcrotonyl-CoA + Hydrogencarbonate => trans-3-Methylglutaconyl-CoA + ADP + Phosphate; tissue leaf; activated by Mg2+; inhibited by Acetoacetyl-CoA; rate law Noncompetitive inhibition; pH 8, 37 °C; concentration(Acetoacetyl-CoA) 0 to 2e-05 M, concentration(Mg2+) 0.002 M, concentration(ATP) 0 to 0.001 M, concentration(Hydrogencarbonate) 0.005 M, Ki(Acetoacetyl-CoA) 2.82e-05 ± 1.5e-06 M, concentration(3-Methylcrotonyl-CoA) 0.0002 M